Relations of Homo sapiens BTK in INOH, through Pathway Commons
These relations were computed from reaction records, so a cited paper may support only one of the underlying steps. Where INOH names a whole class, such as kinases, every member is listed, tested or not.

BTK changes the state of AKT1 [PMID 13678960, 15996891, 16303314]; AKT2 [PMID 13678960, 15996891, 16303314]; AKT3 [PMID 13678960, 15996891, 16303314].
BTK controls phosphorylation of AKT1 [PMID 15996891, 16303314]; AKT2 [PMID 15996891, 16303314]; AKT3 [PMID 15996891, 16303314].